Possible Homo sapiens genes, matched automatically to the figure's text: PTBP3, TGFBR1, UGDH, KEAP1, NDUFA13

Caption: Proposed working model of this study. UDP‐glucose 6‐dehydrogenase (UGDH)‐mediated UDP‐GlcUA accumulation promotes hepatoma cell migration upon GSTZ1 loss. UDP‐GlcUA stabilized TGFβR1 mRNA by enhancing its binding to PTBP3, contributing to the activation of TGFβ/Smad signalling.
Paper: Dysregulated glucuronic acid metabolism exacerbates hepatocellular carcinoma progression and metastasis through the TGFβ signalling pathway. Qingzhu Gao, et al. Clin Transl Med. 2022 Aug;12(8):e995. PMC9386326, F8
Pathway figure: Dysregulated glucuronic acid metabolism exacerbates hepatocellular carcinoma progression and metastasis through the TGFB signalling pathway
